A lipid-related gene of Macaca mulatta (LIPID MAPS Proteome Database).

KEGG pathways: Ether lipid metabolism; Glycerophospholipid metabolism; Metabolic pathways
GO function: 1-acylglycerophosphocholine O-acyltransferase activity (IEA); 1-alkylglycerophosphocholine O-acetyltransferase activity (IEA); calcium ion binding (IEA)
GO process: membrane organization (IEA); phosphatidylcholine acyl-chain remodeling (IEA); platelet activating factor biosynthetic process (IEA)
GO component: endoplasmic reticulum (IEA); Golgi stack (IEA); lipid particle (IEA)
Domains: EF-Hand 1, calcium-binding site; EF-hand domain; EF-hand domain pair; Phospholipid/glycerol acyltransferase

Together, these records describe LPCAT2, lysophosphatidylcholine acyltransferase 2 (Macaca mulatta).